MNXR199673: reaction in the MetaNetX namespace

Reaction: urea (MNXM117) + a [protein]-L-ornithine (MNXM1563071) = Protein-L-arginine (MNXM146517) + H2O (WATER)
Not balanced or not checked.
EC numbers: 3.5.3

The same reaction in each source database:
- MetaCyc RXN-22954: H2O + a [protein]-L-arginine => urea + a [protein]-L-ornithine
